MLNR
Organism: Homo sapiens
Protein name: Motilin receptor

Ligands in cell-cell communication lists:
- MLN (Promotilin): listed by CellPhoneDB (via LIANA), CellPhoneDB v5, CellTalkDB, Cellinker (via LIANA), ConnectomeDB2025, Guide to Pharmacology (via LIANA), HPMR (via LIANA), LIANA consensus, LRdb, NicheNet v1, NicheNet v2, OmniPath ligrecextra, Pavlicev 2017, Qiao 2014, Ramilowski 2015, connectomeDB2020, iTALK; ligand-receptor; secreted ligand; literature supported; stimulation; PMID 10381885, 15677347, 11461914, 11781320, 16531413, 11259768, 12054506, 36921049
- GHRL (Appetite-regulating hormone): listed by CellPhoneDB (via LIANA), CellTalkDB, Cellinker (via LIANA), LIANA consensus, LRdb, NicheNet v2, OmniPath ligrecextra, Qiao 2014, Ramilowski 2015, connectomeDB2020, iTALK; secreted ligand; literature supported; PMID 12606621
- (-)-Morphine: listed by MetaLinksDB; metabolite binding; score 444
- 2-Arachidonyl Glycerol ether: listed by MetaLinksDB; metabolite binding; score 205
- Acetaldehyde: listed by MetaLinksDB; metabolite binding; score 322
- Acetylcholine: listed by MetaLinksDB; metabolite activation; score 930
- Adenosine: listed by MetaLinksDB; metabolite binding; score 237
- Alfentanil: listed by MetaLinksDB; metabolite binding; score 273
- Amitriptyline: listed by MetaLinksDB; metabolite binding; score 286
- Amoxapine: listed by MetaLinksDB; metabolite binding; score 214
- Amphetamine: listed by MetaLinksDB; metabolite binding; score 275
- Anandamide: listed by MetaLinksDB; metabolite binding; score 211
- Carvedilol: listed by MetaLinksDB; metabolite binding; score 274
- Chlorpromazine: listed by MetaLinksDB; metabolite binding; score 325
- Ciprofloxacin: listed by MetaLinksDB; metabolite binding; score 282
- Clenbuterol: listed by MetaLinksDB; metabolite binding; score 276
- Cyclohexylamine: listed by MetaLinksDB; metabolite binding; score 307
- D-Mannose: listed by MetaLinksDB; metabolite binding; score 322
- Desipramine: listed by MetaLinksDB; metabolite binding; score 280
- Dopamine: listed by MetaLinksDB; metabolite binding; score 331; score 332
- Glycine: listed by MetaLinksDB; metabolite binding; score 283
- Histamine: listed by MetaLinksDB; metabolite binding; score 935; metabolite activation
- Norepinephrine: listed by MetaLinksDB; metabolite binding; score 922
- Nortriptyline: listed by MetaLinksDB; metabolite binding; score 286
- Oxymetazoline: listed by MetaLinksDB; metabolite binding; score 270
- PA(16:0/16:0): listed by MetaLinksDB; metabolite binding; score 322
- PE(16:0/16:0): listed by MetaLinksDB; metabolite binding; score 322
- Palmitic acid: listed by MetaLinksDB; metabolite binding; score 945; metabolite activation
- Polyoxyethylene 40 monostearate: listed by MetaLinksDB; metabolite binding; score 287
- Prazosin: listed by MetaLinksDB; metabolite binding; score 366
- Prostaglandin E1: listed by MetaLinksDB; metabolite binding; score 271
- Prostaglandin E2: listed by MetaLinksDB; metabolite binding; score 928
- Retinal: listed by MetaLinksDB; metabolite binding; score 322
- Serotonin: listed by MetaLinksDB; metabolite binding; score 928
- Tamsulosin: listed by MetaLinksDB; metabolite binding; score 325
- Thioproperazine: listed by MetaLinksDB; metabolite binding; score 275
- Thromboxane A2: listed by MetaLinksDB; metabolite inhibition; score 921
- Thymidine: listed by MetaLinksDB; metabolite binding; score 205
- Trazodone: listed by MetaLinksDB; metabolite binding; score 209
- Trehalose: listed by MetaLinksDB; metabolite binding; score 322
- Uridine 5'-diphosphate: listed by MetaLinksDB; metabolite binding; score 917
- Valsartan: listed by MetaLinksDB; metabolite binding; score 417; metabolite activation
- beta-Ionone: listed by MetaLinksDB; metabolite binding; score 322